Caption: Minocycline-activated anti-inflammatory response through NF-κB signaling pathway.
Paper: Systems Biology of Immunomodulation for Post-Stroke Neuroplasticity: Multimodal Implications of Pharmacotherapy and Neurorehabilitation. Mohammed Aftab Alam, et al. Front Neurol. 2016;7:94. PMC4923163, F2
Pathway figure: Minocycline-activated anti-inflammatory response through NFKB signaling pathway
